Relations of Homo sapiens NLRP1 in Comparative Toxicogenomics Database, through Pathway Commons
Gene-to-gene relations here were derived automatically, often by joining two papers through a shared chemical. They need not mean that one gene acts on the other.

NLRP1 has its expression controlled by TGFB1 [PMID 30165855].
NLRP1 is affected by 17beta-estradiol [PMID 30165855]; 4,4'-sulfonyldiphenol [PMID 31601247]; ATP [PMID 24149798]; Aflatoxin B2 alpha [PMID 30157460]; Arsenic Trioxide [PMID 24345465]; BKM120 [PMID 36139627]; CGP 52608 [PMID 28238834]; Copper [PMID 20971185]; Mercury [PMID 19937285]; N(alpha)-methyl-L-tryptophan [PMID 31054353]; Resveratrol [PMID 24149798, 25436977]; Zinc deficiency [PMID 22171008]; acrolein [PMID 32699268]; acrylamide [PMID 32763439]; alpha-pinene [PMID 32699268]; aristolochic acid A [PMID 33212167]; arsenite(3-) [PMID 22959463]; beauvericin [PMID 29203277]; benzo[a]pyrene [PMID 27901495, 30157460, 32234424]; benzo[a]pyrene diol epoxide I [PMID 20382639]; benzo[e]pyrene [PMID 30157460]; bisphenol A [PMID 31601247]; calcitriol [PMID 16002434]; cisplatin [PMID 21791302, 27392435]; cobalt dichloride [PMID 19320972].
NLRP1 is affected by copper(II) sulfate [PMID 19549813]; dicrotophos [PMID 28302478]; doxorubicin [PMID 29803840]; gallic acid [PMID 34408198]; lipopolysaccharide [PMID 24149798]; methapyrilene [PMID 30157460]; methylarsonous acid [PMID 24625837]; ozone [PMID 32699268, 35430440]; panobinostat [PMID 21791302]; pinostrobin [PMID 37777166]; sanguinarine [PMID 24345465]; sodium arsenite [PMID 28589171]; sotorasib [PMID 36139627]; trametinib [PMID 36139627]; valproic acid [PMID 19101580, 24935251, 25979313, 29154799]; volatile organic compound [PMID 32699268].
NLRP1 is in a complex with RORA.